Organism: Synechococcus sp. (strain WH7803)

Sub-pathway: L-seryl-tRNA(Sec) from L-serine and tRNA(Sec)
Step 1 of 1: Serine--tRNA ligase, gene serS (SynWH7803_1905), UniProt A5GN16, EC 6.1.1.11
  tRNA(Ser) + L-serine + ATP = L-seryl-tRNA(Ser) + AMP + diphosphate + H(+) [RHEA:12292]
  tRNA(Sec) + L-serine + ATP = L-seryl-tRNA(Sec) + AMP + diphosphate + H(+) [RHEA:42580]
  Location: Cytoplasm
  Function: Catalyzes the attachment of serine to tRNA(Ser). Is also able to aminoacylate tRNA(Sec) with serine, to form the misacylated tRNA L-seryl-tRNA(Sec), which will be further converted into selenocysteinyl-tRNA(Sec).
  Evidence for the pathway: by sequence model

Pathway: selenocysteinyl-tRNA(Sec) biosynthesis (aminoacyl-trna biosynthesis) in Synechococcus sp. (strain WH7803).
